MNXR112751: reaction in the MetaNetX namespace

Reaction: UDP (MNXM1102130) + G13057 (MNXM9268) = UDP-D-galactose (MNXM741191) + G10770 (MNXM9310)
Not balanced or not checked.
Compounds:
- UDP (MNXM1102130; keggG:G10619)
- G13057 (MNXM9268; keggG:G13057)
- UDP-D-galactose (MNXM741191; keggG:G10609)
- G10770 (MNXM9310; keggG:G10770)
EC numbers: 2.4.1.-

The same reaction in each source database:
- KEGG R09320: UDP-D-galactose + G10770 <=> UDP + G13057
